CENPJ: innate immunity interactions
Curated in InnateDB. Organism: Homo sapiens.

LAG3 interacts with CENPJ (physical association). two hybrid, PMID 11592063; pull down, mononuclear cell, peripheral blood mononuclear cell, PMID 11592063
LAG3 physically interacts with CENPJ (physical interaction). pull down, PMID 11592063